MNXR168370: lysine/arginine leucyltransferase

Reaction: an N-terminal L-alpha-aminoacyl-[protein] (MNXM1090181) + L-Phenylalanyl-tRNA(Phe) (MNXM741195) = an N-terminal L-phenylalanyl-L-alpha-aminoacyl-[protein] (MNXM1090182) + tRNA(Phe) (MNXM1091278)
Not balanced or not checked.
Compounds:
- an N-terminal L-alpha-aminoacyl-[protein] (MNXM1090181; rheaG:10636)
- L-Phenylalanyl-tRNA(Phe) (MNXM741195; biggM:phetrna), C19H21N6O4*, charge 0, SMILES [*]CC1OC(N2C=NC3=C2N=CN=C3N)C(OC(=O)C(N)CC2=CC=CC=C2)C1O
- an N-terminal L-phenylalanyl-L-alpha-aminoacyl-[protein] (MNXM1090182; rheaG:10637)
- tRNA(Phe) (MNXM1091278; rheaG:9668)
EC numbers: 2.3.2.6 (lysine/arginine leucyltransferase)

The same reaction in each source database:
- Rhea 43632: L-phenylalanyl-tRNA(Phe) + an N-terminal L-alpha-aminoacyl-[protein] = an N-terminal L-phenylalanyl-L-alpha-aminoacyl-[protein] + tRNA(Phe)
